Dynein-2 complex, light-chain variant 5
Organism: Homo sapiens
Complex Portal accession: CPX-26363
Also called: Cytoplasmic dynein-2 complex; Cytoskeletal motor complex

Multi-protein molecular motor. Dynein-2 is one of three major classes of dynein, which share a conserved motor domain that couples ATP hydrolysis with conformational changes to power movement of cargoes along microtubules within cilia. Dynein-2 is vital for the assembly and powering of retrograde intra-flagellar transport of cargoes from the tip of cilia and flagella to the base for recycling or degradation . Acts as a negative regulator of the Toll-like receptor and IL1R1 (P14778) signalling pathways. Inhibits the MAP3K7 (O43318) induced NF-kappa-B activation pathway. Mutations in dynein's intermediate chains (ICs), light IC and the heavy chain (HC) DYNC2H1 are associated microcephaly, as well as a subset of skeletal-ciliopathies encompassing a wide spectrum of human diseases including primary ciliary dyskinesia and short-rib thoracic dysplasia.

Properties: Roughly over 1MDa, Dynein-2 can be composed of up to 16 copies of at least eight different proteins in humans. Dynein-2 is typically composed of: i) three types of light chains (LC) commonly shared between dyneins, and ii) five components specific to dynein-2, which includes a force-generating motor-domain-containing-HC, DYNC2H1 with a ring of six ATPases associated with diverse cellular activities (AAA+) modules. The other components arise from a pool of one LC-intermediate DYNC2LI1, four LCs DYNLRB1, DYNLL1, DYNLT1, DYNLT2B and two different ICs, DYNC2I1 and DYNC2I2. The Light ICs serve as a major binding interface for cargo-adaptor proteins, the ICs interact with dynactin (CPX-26352) while the LCs are reported to bind to distinct cargo protein subsets to create diversity in cargo-dynein interactions. DYNC2H1 recruits the two intermediate chains (DYNC2I1 and DYNC2I2), which form a dimer via their beta-propeller domains. This results in an asymmetric orientation with one straight and one twisted tail DYN2H1 cytoplasmic tail. 1-3 DYNLL1 dimers bridge the DYNC2I1-DYNC2I2 heterodimer. DYNC2H1’s C-terminal region forms the motor domain, converting the energy from ATP hydrolysis into movement, while the N-terminal forms the tail that binds the other subunits and holds the two heavy chains in a homodimer. DYNC2LI1 binds directly to the tail of each of the two DYNC2H1 and is important for stabilising its structure. The intermediate chain DYNC2I2 is thought to preferentially interact with DYNLL1/2 and DYNLRB1/2, whilst DYNC2I1 preferentially interacts with the DYNLT1/3-DYNLT2B.

Gene Ontology: dynein complex (GO:0030286); intraciliary retrograde transport (GO:0035721); microtubule motor activity (GO:0003777); ATP hydrolysis activity (GO:0016887); male germ cell nucleus (GO:0001673); cilium (GO:0005929)

Components:
DYNLL1 (Dynein light chain 1, cytoplasmic, UniProt P63167), 6 copies
DYNLT1 (Dynein light chain Tctex-type 1, UniProt P63172), 1 copy
DYNC2H1 (Cytoplasmic dynein 2 heavy chain 1, UniProt Q8NCM8), 2 copies
DYNC2LI1 (Cytoplasmic dynein 2 light intermediate chain 1, UniProt Q8TCX1), 2 copies
DYNLRB2 (Dynein light chain roadblock-type 2, UniProt Q8TF09), 2 copies
DYNC2I1 (Cytoplasmic dynein 2 intermediate chain 1, UniProt Q8WVS4), 1 copy
DYNLT2B (Dynein light chain Tctex-type protein 2B, UniProt Q8WW35), 1 copy
DYNC2I2 (Cytoplasmic dynein 2 intermediate chain 2, UniProt Q96EX3), 1 copy

Reactome: R-HSA-5625411, R-HSA-5624940
PDB structures: 8RGH, 8RGG, 6RLB, 6RLA
EMDB maps: EMD-19132, EMD-4918, EMD-19133, EMD-4917
hu.MAP: huMAP3_04225.1
Evidence: biological system reconstruction evidence based on inference from background scientific knowledge used in manual assertion (ECO:0005547)
References: PMID 19521662, PMID 38454149, PMID 31451806, PMID 25470043, PMID 30065109, PMID 36973253, PMID 35006274, PMID 32229580